ATP2A1
Type: protein
Organism: Homo sapiens
Identifier: O14983
Protein name: Sarcoplasmic/endoplasmic reticulum calcium ATPase 1

Curated causal relations that act on it:
- MYOD1/SWI/SNF complex (complex: MYOD1, PBX1, SWI/SNF complex) increases the expression of ATP2A1 by transcriptional regulation (indirect).
  Evidence (PMID 15870273; Homo sapiens): Swi/snf enzymes are necessary for myod to activate muscle gene transcription / myod increased the expression of 94 genes and decreased that of 70 genes /these 94 genes (represented by 96 array features) were analyzed for their dependence on a functional brg1-based swi/snf complex. In the presence of dominant-negative brg1, 29 genes did not achieve full activation by myod, as determined by statistical criteria (q 0.05) and a twofold or more decrease in expression level (table 1; see also table s1 in the supplemental material)
- ANK1 (Ankyrin-1) down-regulates the activity of ATP2A1 by binding.
  Evidence (PMID 28487373; Oryctolagus cuniculus): We recently reported that small ankyrin 1 (sAnk1) interacts with the sarco(endo)plasmic reticulum Ca2+-ATPase in skeletal muscle (SERCA1) to inhibit its activity.
- SLN (Sarcolipin) down-regulates the activity of ATP2A1 by binding.
  Evidence (PMID 28487373; Homo sapiens): These results suggest that sAnk1 interacts with SLN both directly and in complex with SERCA1 and reduces SLN's inhibitory effect on SERCA1 activity.